Compound: Norcholestenol iodomethyl (131 I)
KEGG compound C13547
Also called: Norcholestenol iodomethyl ((sup 131)I)

## Properties
Formula: C27H45IO
Exact mass: 516.2532
Mol weight: 512.55

## Comment
Same as: D02043

## Cross-references
CAS: 56897-09-7
PubChem: 853912
NIKKAJI: J468.338B
